Possible Homo sapiens genes, matched automatically to the figure's text: MTOR, ILK, EGFR, PDGFRA, CD34, PDPN

Caption: Working model of the oncogenic potential of SGG UCN34. Chronic colonization of host colon with SGG UCN34 induces the activation of MAPK cascades, PI3K/AKT/mTOR signaling and integrin/ILK/actin cytoskeleton pathways. SGG UCN34 alters multiple signaling pathways found downstream of EGF and FGF receptors present on colonic epithelial cells, but also downstream of PDGFA receptor present in stromal cells. SGG UCN34 induces the expansion of Pdpn+CD34+ cell in the stromal compartment, which regulates epithelial cells differentiation/proliferation. All these events contribute to pre-cancerous transformation of colon epithelium and acceleration of tumor development. Created with BioRender.com.
Paper: Global proteomic identifies multiple cancer-related signaling pathways altered by a gut pathobiont associated with colorectal cancer. Ewa Pasquereau-Kotula, et al. Sci Rep. 2023;13(23):14960. PMC10495336, F6
Pathway figure: Working model of the oncogenic potential of SGG UCN34
